Glycogen biosynthesis in Clostridium perfringens (strain ATCC 13124 / DSM 756 / JCM 1290 / NCIMB 6125 / NCTC 8237 / Type A)

Class: Glycan biosynthesis

Member: 1,4-alpha-glucan branching enzyme GlgB, gene glgB (CPF_1840), UniProt Q0TQ16, EC 2.4.1.18
  Transfers a segment of a (1->4)-alpha-D-glucan chain to a primary hydroxy group in a similar glucan chain.
  Function: Catalyzes the formation of the alpha-1,6-glucosidic linkages in glycogen by scission of a 1,4-alpha-linked oligosaccharide from growing alpha-1,4-glucan chains and the subsequent attachment of the oligosaccharide to the alpha-1,6 position.
  Evidence for the pathway: by sequence model
